Peptidoglycan recycling in Chromobacterium violaceum (strain ATCC 12472 / DSM 30191 / JCM 1249 / CCUG 213 / NBRC 12614 / NCIMB 9131 / NCTC 9757 / MK)

Class: Cell wall biogenesis

Member: Anhydro-N-acetylmuramic acid kinase, gene anmK (CV_2478), UniProt Q7NV67, EC 2.7.1.170
  1,6-anhydro-N-acetyl-beta-muramate + ATP + H2O = N-acetyl-D-muramate 6-phosphate + ADP + H(+) [RHEA:24952]
  Evidence for the pathway: by sequence model
Member: Beta-hexosaminidase, gene nagZ (CV_2073), UniProt Q7NWB7, EC 3.2.1.52
  Hydrolysis of terminal non-reducing N-acetyl-D-hexosamine residues in N-acetyl-beta-D-hexosaminides.
  Location: Cytoplasm
  Evidence for the pathway: by sequence model
